Ier3: innate immunity interactions
Curated in InnateDB. Organism: Mus musculus.

- Ier3 interacts with Stat3 (physical association; Ier3 dna). chromatin immunoprecipitation array, CD4-positive, alpha-beta T cell, spleen, PMID 20493732